Reaction class: C1c-C2b:C6a-*:C1c+N1c-C1c+N2b; N1c-N2b:O1b-*:C1c+O1b-C2b+O1b
KEGG reaction class RC03009 (atom-type changes at the reaction centre, the different atoms and the matched atoms)

Substrate-product pairs
(E)-2-Methylpropanal oxime / N,N-Dihydroxy-L-valine
(E)-2-Methylbutanal oxime / N,N-Dihydroxy-L-isoleucine

Reactions
N,N-Dihydroxy-L-isoleucine <=> (E)-2-Methylbutanal oxime + CO2 + H2O (R10029)
N,N-Dihydroxy-L-valine <=> (E)-2-Methylpropanal oxime + CO2 + H2O (R10033)

Pathways
Cyanoamino acid metabolism (rn00460)
Metabolic pathways (rn01100)
Biosynthesis of secondary metabolites (rn01110)

Orthologs
valine N-monooxygenase [EC:1.14.14.38] (K13401)
isoleucine N-monooxygenase [EC:1.14.14.39] (K14984)
